Caption: Model of turgor pressure generation involving fatty acids, glycogen, glycerol and triacylglycerols in M. oryzae. Pathway (1) is where glycogen is carried into the glycolysis pathway to produced pyruvate, which then enters Krebs cycle for energy production for penetration of fungus into host []. Pathway (2) involves lipid bodies moving into the appressorium during maturation, where they are degraded by triacylglycerol lipase during turgor generation []. Pathway (3) explains the glycoxylate cycle that produces glycerol. Pathway (4) involves the fatty acid synthesis at the top of the route and ends with fatty acid degradation for turgor pressure of the appressorium [].
Paper: Fatty Acid Synthase Beta Dehydratase in the Lipid Biosynthesis Pathway Is Required for Conidiogenesis, Pigmentation and Appressorium Formation in Magnaporthe oryzae S6. Vaanee Sangappillai, et al. Int J Mol Sci. 2020 Oct;21(19):7224. PMC7582888, F1
Pathway figure: Turgor pressure generation involving fatty acids, glycogen, glycerol and triacylglycerols in M
